PRKACB: innate immunity interactions
Curated in InnateDB. Organism: Homo sapiens.

Phosphorylation of NOXA1 by PRKACB (phosphorylation reaction; PRKACB as enzyme, NOXA1 as enzyme target). in-gel kinase assay, PMID 20110267